PSMC4 (Homo sapiens): relations recorded in PhosphoSitePlus

PSMC4 has its phosphorylation controlled by DYRK2 [PMID 19690332, 24275569, 26655835, 27251275, 29987021, 31754034].